MNXR170045: tRNA-dihydrouridine(16/17) synthase [NAD(P)(+)]

Reaction: 5,6-dihydrouridine(17) in tRNA + NADP(+) = uridine(17) in tRNA + NADPH
Not balanced or not checked.
Compounds:
- 5,6-dihydrouridine(17) in tRNA (MNXM1090667; rheaG:13541)
- NADP(+) (MNXM5; chebi:58349), C21H25N7O17P3, charge -3, SMILES NC(=O)C1=CC=C[N+]([C@@H]2O[C@H](COP(=O)([O-])OP(=O)([O-])OC[C@H]3O[C@@H](N4C=NC5=C4N=CN=C5N)[C@H](OP(=O)([O-])[O-])[C@@H]3O)[C@@H](O)[C@H]2O)=C1
- uridine(17) in tRNA (MNXM1090668; rheaG:13542)
- NADPH (MNXM738702; chebi:57783), C21H26N7O17P3, charge -4, SMILES NC(=O)C1=CN([C@@H]2O[C@H](COP(=O)([O-])OP(=O)([O-])OC[C@H]3O[C@@H](N4C=NC5=C4N=CN=C5N)[C@H](OP(=O)([O-])[O-])[C@@H]3O)[C@@H](O)[C@H]2O)C=CC1
EC numbers: 1.3.1.88 (tRNA-dihydrouridine(16/17) synthase [NAD(P)(+)])

The same reaction in each source database:
- Rhea 53368: 5,6-dihydrouridine(17) in tRNA + NADP(+) = uridine(17) in tRNA + NADPH + H(+)
